Inner membrane protein YbjO (ybjO, b0858, UniProt P0AAZ0)

Organism: Escherichia coli K-12 MG1655
General function: plasma membrane

Gene Ontology
Function: integral component of membrane; plasma membrane